Caption: RA FLS release IL-6, which then interacts with IL-6Rα and gp130, forming a hexameric signaling complex and subsequently activating the JAK–STAT pathway and initiating RANKL, WNT5A, and Bcl-2 production.
Paper: Regulatory effect of anti-gp130 functional mAb on IL-6 mediated RANKL and Wnt5a expression through JAK-STAT3 signaling pathway in FLS. Ping Miao, et al. Oncotarget. 2018 Apr 17;9(29):20366-20376. PMC5945543, F6
Pathway figure: Schematic representation of the IL-6/sIL-6RA/gp130 signaling pathways in RA FLS
